A compound

Properties:
Formula: C9H13N
Exact mass: 135.1048
Mol weight: 135.21

Classification:
Prodrugs [br08324.html]

The compound described above: Amphetamine
KEGG compound C07514

Comment:
Same as: D07445

Cross-references:
CAS: 300-62-9
PubChem: 9717
ChEBI: 2679
KNApSAcK: C00042226
J-GLOBAL: J231.296D
